Glc-GalNAc-P-Gro-P-ManNAc-GlcNAc-PP-undecaprenol (cpd31809) in ModelSEED biochemistry

formula C88H145N3O35P4, charge -4, mass 1929.008; SMILES CC(=O)N[C@@H]1[C@H](OC2[C@@H](CO)O[C@H](OP(=O)([O-])OP(=O)([O-])OC/C=C(/C)CC/C=C(/C)CC/C=C(/C)CC/C=C(/C)CC/C=C(/C)CC/C=C(/C)CC/C=C(/C)CC/C=C(/C)CC/C=C(\C)CC/C=C(\C)CCC=C(C)C)[C@H](NC(C)=O)[C@H]2O)O[C@H](CO)[C@@H](OP(=O)([O-])OC[C@H](O)COP(=O)([O-])O[C@@H]2O[C@H](CO)[C@H](O)[C@H](O[C@@H]3O[C@H](CO)[C@@H](O)[C@H](O)[C@H]3O)[C@H]2NC(C)=O)[C@@H]1O; InChIKey VAOCQQMTZXPKHS-VVYKKIMRSA-J

Synonyms: beta-D-glucosyl-(1->3)-(1-O-phosphoryl-N-acetyl-beta-D-galactosaminyl)-sn-glycerophospho-4-O-N-acetyl-beta-D-mannosaminyl-(1->4)-N-acetyl-alpha-D-glucosaminyl-diphospho-ditrans,octacis-undecaprenol

MetaCyc CPD-19341

Formed in:
- UDP-glucose + (1-O-phosphoryl-N-acetyl-beta-D-galactosaminyl)-sn-glycerophospho-4-O-N-acetyl-beta-D-mannosaminyl-(1->4)-N-acetyl-alpha-D-glucosaminyl-diphospho-ditrans,octacis-undecaprenol <=> UDP + H+ + Glc-GalNAc-P-Gro-P-ManNAc-GlcNAc-PP-undecaprenol (rxn43459)
Consumed in:
- Glc-GalNAc-P-Gro-P-ManNAc-GlcNAc-PP-undecaprenol + UDP-GalNAc <=> H+ + UMP + (1-O-phosphoryl-N-acetyl-beta-D-galactosaminyl)-(1->6)-beta-D-glucosyl-(1->3)-(1-O-phosphoryl-N-acetyl-beta-D-galactosaminyl)-sn-glycerophospho-4-O-N-acetyl-beta-D-mannosaminyl-(1->4)-N-acetyl-alpha-D-glucosaminyl-diphospho-ditrans,octacis-undecaprenol (rxn41201)